Reaction: S-Adenosyl-L-methionine + Magnesium protoporphyrin <-> S-Adenosyl-L-homocysteine + Magnesium protoporphyrin monomethyl ester (SABIO-RK)

Synechocystis sp.: magnesium protoporphyrin IX methyltransferase (EC 2.1.1.11), chlM (Q55467). Source: Transient kinetics of the reaction catalysed by magnesium protoporphyrin IX methyltransferase (PMID 15239672).
  - Magnesium protoporphyrin + S-Adenosyl-L-methionine => Magnesium protoporphyrin monomethyl ester + S-Adenosyl-L-homocysteine; rate law Random Bi Bi; recombinant; pH 7.5, 30 °C; kcat/Km(S-Adenosyl-L-methionine) 1500 M^-1 s^-1, concentration(Magnesium protoporphyrin) 0 to 0.0001 M, concentration(S-Adenosyl-L-methionine) 0 to 0.0005 M, Km(S-Adenosyl-L-methionine) 3.8e-05 M, Kd(Magnesium protoporphyrin) 2.37e-06 M, concentration(unknown compound) 5e-07 M, kcat 0.057 s^-1